The two pathways of apoptosis
Linking Metabolic Abnormalities to Apoptotic Pathways in Beta Cells in Type 2 Diabetes. Jibran A. Wali, et al. Cells. 2013 Jun;2(2):266-283. PMC3972679, F1

The two pathways of apoptosis. There are two major pathways of apoptosis in mammalian cells, the intrinsic and extrinsic pathways. The intrinsic pathway is activated by cellular stresses (such as high glucose concentrations or growth factor deprivation) and results in activation of the BH3-only members of the Bcl-2 family (such as Bim and Puma) that initiate apoptosis signaling by binding to the Bcl-2-like pro-survival proteins (including Bcl-2 and Bcl-xL) and release of Bax and/or Bak to promote loss of mitochondrial outer membrane potential, cytochrome c release and activation of caspase-9, caspase-3 and apoptosis. The extrinsic pathway is initiated by activation of death receptors, such as Fas, that have an intracellular death domain. This results in formation of a death-inducing signaling complex in which the initiator caspase, caspase-8 is activated by its adaptor FAS-associated death domain (FADD). This results in activation of the caspase cascade and apoptosis. The BH3-only protein Bid is essential for death receptor-mediated apoptosis in beta cells, thereby providing cross-talk between the two apoptotic pathways.

Text mining of the figure suggests these Homo sapiens genes: BAX, FADD, BID
